Pathway: (R)-mevalonate biosynthesis
Organism: Gibberella fujikuroi (strain CBS 195.34 / IMI 58289 / NRRL A-6831) (Bakanae and foot rot disease fungus) (Fusarium fujikuroi)

Class: Metabolic intermediate biosynthesis

Sub-pathway: (R)-mevalonate from acetyl-CoA
Step 3 of 3: 3-hydroxy-3-methylglutaryl-coenzyme A reductase, gene HMGR, UniProt S0DQM8, EC 1.1.1.34
  (R)-mevalonate + 2 NADP(+) + CoA = (3S)-3-hydroxy-3-methylglutaryl-CoA + 2 NADPH + 2 H(+) [RHEA:15989]
  Location: Endoplasmic reticulum membrane; Multi-pass membrane protein
  Function: HMG-CoA reductase; part of the first module of ergosterol biosynthesis pathway that includes the early steps of the pathway, conserved across all eukaryotes, and which results in the formation of mevalonate from acetyl-coenzyme A (acetyl-CoA) (By similarity). In this module, the cytosolic acetyl-CoA acetyltransferase catalyzes the formation of acetoacetyl-CoA (By similarity). The hydroxymethylglutaryl-CoA synthase then condenses acetyl-CoA with acetoacetyl-CoA to form HMG-CoA (By similarity). The rate-limiting step of the early module is the reduction to mevalonate by the 3-hydroxy-3-methylglutaryl-coenzyme A (HMG-CoA) reductase HMGR (By similarity).
  Evidence for the pathway: by similarity
